Organism: Mycobacterium tuberculosis (strain ATCC 25177 / H37Ra)

Sub-pathway: AMP from ADP
Step 1 of 1: Adenylate kinase, gene adk (MRA_0741), UniProt A5U0B9, EC 2.7.4.3
  AMP + ATP = 2 ADP [RHEA:12973]
  Location: Cytoplasm
  Function: Catalyzes the reversible transfer of the terminal phosphate group between ATP and AMP. Plays an important role in cellular energy homeostasis and in adenine nucleotide metabolism.
  Evidence for the pathway: by sequence model

Sub-pathway: AMP from adenine
Step 1 of 1: Adenine phosphoribosyltransferase, gene apt (MRA_2613), UniProt A5U5T4, EC 2.4.2.7
  AMP + diphosphate = 5-phospho-alpha-D-ribose 1-diphosphate + adenine [RHEA:16609]
  Location: Cytoplasm
  Function: Catalyzes a salvage reaction resulting in the formation of AMP, that is energically less costly than de novo synthesis.
  Evidence for the pathway: by sequence model

Sub-pathway: AMP from adenosine
Step 1 of 1: Adenosine kinase, gene adoK (MRA_2218), UniProt A5U4N0, EC 2.7.1.20
  adenosine + ATP = AMP + ADP + H(+) [RHEA:20824] PMID:14594827
  adenosine + GTP = GDP + AMP + H(+) [RHEA:52532] PMID:14594827
  dGTP + adenosine = dGDP + AMP + H(+) [RHEA:52536] PMID:14594827
  Cofactors: Mg(2+)
  Regulation: The enzyme is subject to substrate inhibition by adenosine and is competitively inhibited by the adenosine analog iodotubercidin. Unlike other adenosine kinases it is not stimulated by inorganic phosphate. Activity is stimulated in the presence of potassium, resulting in a 13- and 300-fold increase in the catalytic efficiency with adenosine and methyl-Ado as substrate, respectively; the stimulatory effects are not observed in the presence of NaCl or LiCl.
  Function: Catalyzes the phosphorylation of adenosine to adenosine monophosphate (AMP). Can also catalyze the phosphorylation of the adenosine analog 2-methyladenosine (methyl-Ado) to methyl-AMP, the first step in the metabolism of this compound to an active form that displays antitubercular activity. Is not active on guanosine, inosine, deoxyadenosine, cytidine, uridine, or thymidine. Prefers dGTP and GTP to ATP as phosphate donors in vitro.
  Evidence for the pathway: curator inference (PMID:14594827)

Pathway: AMP biosynthesis via salvage pathway (purine metabolism) in Mycobacterium tuberculosis (strain ATCC 25177 / H37Ra).
